# benzylmalonyl-CoA dehydrogenase
EC 1.3.3.17
Class: Oxidoreductases > Acting on the CH-CH group of donors > With oxygen as acceptor
Systematic name: benzylmalonyl-CoA:oxygen oxidoreductase (decarboxylating)
Also called: iaaF (gene name)

## Reaction
  benzylmalonyl-CoA + O2 = (E)-cinnamoyl-CoA + CO2 + H2O2

## Reactions in KEGG
  Benzylmalonyl-CoA + Oxygen <=> (E)-Cinnamoyl-CoA + CO2 + Hydrogen peroxide (R12966)

## Substrates
  benzylmalonyl-CoA; O2

## Products
  (E)-cinnamoyl-CoA; CO2; H2O2

## Comment
  The enzyme, characterized from the bacterium Aromatoleum aromaticum, is involved in degradation of (indol-3-yl)acetate, where it is believed to function on (2-aminobenzyl)malonyl-CoA.

## Orthologs
  benzylmalonyl-CoA dehydrogenase (iaaF, K25759)

## History
  EC 1.3.3.17 created 2022

## References
  Schuhle K et al. Benzylmalonyl-CoA dehydrogenase, an enzyme involved in bacterial auxin degradation. Arch Microbiol 203:4149-4159 (2021) PMID:34059946
